prr7 (ZFIN:ZDB-GENE-101006-6)
GO-CAM causal activity model. Organism: Danio rerio.

Annotated activities:
- prr7 acts causally upstream of or within negative regulation of Wnt signaling pathway [mutant phenotype: PMID 29038508]
- prr7 acts causally upstream of or within dorsal/ventral axis specification [mutant phenotype: PMID 29038508]